superpathway of glycoalkaloid metabolism (Solanaceae)

Organisms with evidence: Solanum tuberosum, Solanum lycopersicum, Withania somnifera, Solanum aculeatissimum
Source: MetaCyc
The source copy stores no step order; order and directions below are inferred from shared metabolites.

Identifier: PWY18C3-6
Pathway class: Alkaloid Biosynthesis
Sub-pathways: solasodine glycosylation; alpha-tomatine biosynthesis; solasodine and soladulcidine biosynthesis
Linked pathways: cholesterol -> cholesterol biosynthesis (plants, early side-chain reductase)
Expected taxonomic range: Solanaceae
Expected taxonomic range: Solanaceae

Reactions in order:
1. cholesterol + a reduced [NADPH-hemoprotein reductase] + oxygen => (22R)-hydroxycholesterol + an oxidized [NADPH-hemoprotein reductase] + H2O (EC 1.14.14.-; RXN18C3-235)
   enzyme: cholesterol 22-hydroxylase [Solanum tuberosum], encoded by PGA2 (M1AUM0)
2. (22R)-hydroxycholesterol + oxygen + a reduced [NADPH-hemoprotein reductase] => 22,26-dihydroxycholesterol + H2O + an oxidized [NADPH-hemoprotein reductase] (EC 1.14.13.-; RXN18C3-3)
   enzyme: 22-hydroxycholesterol 26-hydroxylase [Solanum lycopersicum], encoded by GAME8 (K4CEK4)
   enzyme: 22-hydroxycholesterol 26-hydroxylase [Solanum tuberosum], encoded by PGA1 (A0A193PE91)
3. 22,26-dihydroxycholesterol + 2-oxoglutarate + oxygen => 16α,22,26-trihydroxycholesterol + succinate + CO2 (EC 1.14.11.-; RXN18C3-236)
   enzyme: 22,26-dihydroxycholesterol 16α-hydroxylase [Solanum lycopersicum], encoded by 16DOX (Q40131)
   enzyme: 22,26-dihydroxycholesterol 16α-hydroxylase [Solanum tuberosum], encoded by 16DOX (M1AUM2)
4. 16α,22,26-trihydroxycholesterol + an oxidized unknown electron carrier => furostanol-26-alcohol + a reduced unknown electron carrier (RXN18C3-237)
   no enzyme is linked to this step in the database
5. furostanol-26-alcohol + oxygen + a reduced [NADPH-hemoprotein reductase] => furostanol-26-aldehyde + 2 H2O + an oxidized [NADPH-hemoprotein reductase] (EC 1.14.19.-; RXN18C3-5)
   enzyme: 22-hydroxycholesterol 26-oxidase [Solanum lycopersicum], encoded by GAME4 (K4DBI3)
6. furostanol-26-aldehyde + an aminated amino group donor => 26-amino-furostanol + a deaminated amino group donor (EC 2.6.1.-; RXN18C3-6)
   enzyme: furostanol 26-aldehyde transaminase [Solanum lycopersicum], encoded by GAME12 (K4DBI4)
7. 26-amino-furostanol => dehydrotomatidine + H2O + H+ (RXN-21391)
   no enzyme is linked to this step in the database
8. dehydrotomatidine + NADP+ => tomatid-4-en-3-one + NADPH + H+ (RXN-20584)
   enzyme: dehydrotomatidine dehydrogenase/ Δ5,4 isomerase, gene not recorded (protein 3β-hydroxysteroid dehydrogenase/ Δ5,4 isomerase)
   enzyme: dehydrotomatidine dehydrogenase/ delta5,4 isomerase [Solanum lycopersicum], encoded by GAME25
9. tomatid-4-en-3-one + NADPH + H+ => tomatid-3-one + NADP+ (RXN-20583)
   enzyme: tomatid-4-en-3-one 5alpha-reductase, gene not recorded
10. tomatid-3-one + NADPH + H+ <=> tomatidine + NADP+ (RXN18C3-8)
   enzyme: tomatidone reductase, gene not recorded
11. tomatidine + UDP-α-D-galactose => tomatidine galactoside + UDP + H+ (EC 2.4.1.-; RXN18C3-9)
   enzyme: tomatidine 3-O-galactosyltransferase [Solanum lycopersicum], encoded by GAME1 (E5L3R8); activated by 2-mercaptoethanol; inhibited by N-ethylmaleimide, UDP, Zn2+, Hg2+, Cu2+, UTP, Triton X-100
12. UDP-α-D-glucose + tomatidine galactoside => γ-tomatine + UDP + H+ (EC 2.4.1.-; RXN18C3-10)
   enzyme: tomatine galactoside glucosyltransferase [Solanum lycopersicum], encoded by GAME17 (K4CEK6)
13. UDP-α-D-glucose + γ-tomatine => β1-tomatine + UDP + H+ (EC 2.4.1.-; RXN18C3-11)
   enzyme: γ-tomatine glucosyltransferase [Solanum lycopersicum], encoded by GAME18 (K4CEK8)
14. β1-tomatine + UDP-α-D-xylose => α-tomatine + UDP + H+ (EC 2.4.2.-; RXN18C3-12)
   enzyme: β1-tomatine xylosyltransferase [Solanum lycopersicum], encoded by GAME2 (E5L3S0)
15. 26-amino-furostanol => solasodine + H2O (RXN18C3-7)
   no enzyme is linked to this step in the database
   follows step 6
16. solasodine + NADP+ => solasod-4-en-3-one + NADPH + H+ (RXN-20586)
   enzyme: solasodine dehydrogenase/ Δ5,4 isomerase, gene not recorded (protein 3β-hydroxysteroid dehydrogenase/Δ5,4 isomerase)
   enzyme: solasodine dehydrogenase/ delta5,4 isomerase [Solanum tuberosum], encoded by GAME25
17. solasod-4-en-3-one + NADPH + H+ => solasod-3-one + NADP+ (RXN-20587)
   no enzyme is linked to this step in the database
18. solasod-3-one + NADPH + H+ => soladulcidine + NADP+ (RXN-20588)
   enzyme: soladsodone 3-reductase, gene not recorded
19. UDP-α-D-glucose + solasodine => UDP + solasodine 3-O-β-D-glucoside + H+ (EC 2.4.1.173; RXN-12123)
   enzyme: soladodine glucosyltransferase [Withania somnifera], encoded by SGTL1 (Q2I015)
   enzyme: solasodine 3-O-glucosyltransferase, gene not recorded; activated by 2-mercaptoethanol, Tween 80; inhibited by Cu2+, Hg2+, Zn2+, p-chloromercuribenzoate, UDP, deoxycholate
   enzyme: solasodine 3-O-glucosyltransferase [Solanum aculeatissimum], encoded by GT4A (Q5H861)
   follows step 15
20. solasodine + UDP-α-D-galactose => solasodine 3-O-β-D-galactoside + UDP + H+ (EC 2.4.1.-; RXN18C3-13)
   enzyme: solasodine 3-O-galactosyltransferase [Solanum lycopersicum], encoded by GAME1 (E5L3R8)
   enzyme: solasodine 3-O-galactosyltransferase [Solanum tuberosum], encoded by SGT1 (P93789)
   follows step 15

Genes (14): PGA2, GAME8, PGA1, 16DOX, GAME4, GAME12, GAME25, GAME1, GAME17, GAME18, GAME2, SGTL1, GT4A, SGT1
